Reaction class: C1b-C2b:*-*:C1z+C6a-C2c+C6a; C1z-C2c:O7x-*:C1b+C2x+X-C2b+C2b+X; O7x-O6a:C1z-*:C7x-C6a
KEGG reaction class RC01108 (atom-type changes at the reaction centre, the different atoms and the matched atoms)

## Substrate-product pairs
3-Fluoro-cis,cis-muconate / 4-Fluoromuconolactone
3-Chloro-cis,cis-muconate / 2-Chloro-2,5-dihydro-5-oxofuran-2-acetate
2,4-Dichloro-cis,cis-muconate / 2,4-Dichloro-2,5-dihydro-5-oxofuran-2-acetate

## Reactions
3-Fluoro-cis,cis-muconate <=> 4-Fluoromuconolactone (R08116)
2-Chloro-2,5-dihydro-5-oxofuran-2-acetate <=> 3-Chloro-cis,cis-muconate (R04259)
2,4-Dichloro-2,5-dihydro-5-oxofuran-2-acetate <=> 2,4-Dichloro-cis,cis-muconate (R04345)

## Pathways
Chlorocyclohexane and chlorobenzene degradation (rn00361)
Fluorobenzoate degradation (rn00364)
Metabolic pathways (rn01100)
Microbial metabolism in diverse environments (rn01120)

## Orthologs
muconate cycloisomerase [EC:5.5.1.1] (K01856)
chloromuconate cycloisomerase [EC:5.5.1.7] (K01860)
